Pathway: selenocysteinyl-tRNA(Sec) biosynthesis
Organism: Brucella suis (strain ATCC 23445 / NCTC 10510)

Class: Aminoacyl-tRNA biosynthesis

Sub-pathway: L-seryl-tRNA(Sec) from L-serine and tRNA(Sec)
Step 1 of 1: Serine--tRNA ligase, gene serS (BSUIS_A0923), UniProt B0CLL0, EC 6.1.1.11
  tRNA(Ser) + L-serine + ATP = L-seryl-tRNA(Ser) + AMP + diphosphate + H(+) [RHEA:12292]
  tRNA(Sec) + L-serine + ATP = L-seryl-tRNA(Sec) + AMP + diphosphate + H(+) [RHEA:42580]
  Location: Cytoplasm
  Function: Catalyzes the attachment of serine to tRNA(Ser). Is also able to aminoacylate tRNA(Sec) with serine, to form the misacylated tRNA L-seryl-tRNA(Sec), which will be further converted into selenocysteinyl-tRNA(Sec).
  Evidence for the pathway: by sequence model
